Pathway figure: NFKB/Rel and MAPK pathways activation
Paper: Role of TNF–TNF Receptor 2 Signal in Regulatory T Cells and Its Therapeutic Implications. Sujuan Yang, et al. Front Immunol. 2018;9:784. PMC5916970, F1
Possible Homo sapiens genes, matched automatically to the figure's text: TRADD, TRAF2, TRAF1, TRAF3, STAT3

Caption: When mTNF/TNF receptor 2 (TNFR2) is activated, the intracellular domains recruit existing cytoplasmic TNF receptor-associated factor-2 (TRAF-2)–cIAP-1–cIAP-2 complexes resulting in the initiation of both canonical and non-canonical NF-κB/Rel and MAPK pathways activation. NF-κB/Rel and MAPK pathways activate IL-2 promoter and trigger IL-2 expression. NF-κB pathways also transcript genes associated with cell survival and cell proliferation. So, mTNF/TNFR2 signaling can enhance expansion and stability of Tregs and increase Treg sensitivity to low level of IL-2. It also activates the reciprocal PI3K/Akt pathway. Activation of Akt signaling impairs Th17 differentiation, correlated with an increased phosphorylation of STAT5 (). When soluble TNFα (sTNFα)/TNFR1 is activated, the intracellular domains interact with TRADD, which receptor interacting protein-1 (RIP-1) and TRAF-2 to form Signal complex I, then further triggering extracellular signal-regulated kinases (ERKs), p38, and c-Jun N-terminal kinase (JNK). The mechanisms of TNFR1 on Th17 differentiation are still unclear. These transcription factors might phosphorylate STAT3, upregulate the level of ROR-γt, and increase IL-17 production.
